Reaction: alpha-D-Glucose 1-phosphate + Amylopectin <-> Phosphate + Amylopectin (SABIO-RK)

Zea mays: phosphorylase (EC 2.4.1.1).
  Amylopectin + alpha-D-Glucose 1-phosphate => Amylopectin + Phosphate; rate law Michaelis-Menten; pH 6, 37 °C; Km(Amylopectin) 0.13 mg/ml, concentration(alpha-D-Glucose 1-phosphate) 0.02 M, concentration(Amylopectin) 0 to 7 mg/ml, Vmax 9.667e-06 mol s^-1 g^-1